jinfukang (part 9 of 14)
Homo sapiens, Comparative Toxicogenomics Database, MeSH C544151

- [Cisplatin co-treated with jinfukang] results in increased expression of MTUS1 mRNA (PMID 27392435)
- [Cisplatin co-treated with jinfukang] results in increased expression of MUSTN1 mRNA (PMID 27392435)
- [Cisplatin co-treated with jinfukang] results in increased expression of MUTYH mRNA (PMID 27392435)
- [Cisplatin co-treated with jinfukang] results in increased expression of MVD mRNA (PMID 27392435)
- [Cisplatin co-treated with jinfukang] results in increased expression of MVP mRNA (PMID 27392435)
- [Cisplatin co-treated with jinfukang] results in increased expression of MXD4 mRNA (PMID 27392435)
- [Cisplatin co-treated with jinfukang] results in increased expression of MXI1 mRNA (PMID 27392435)
- [Cisplatin co-treated with jinfukang] results in decreased expression of MYBL1 mRNA (PMID 27392435)
- [Cisplatin co-treated with jinfukang] results in decreased expression of MYC mRNA (PMID 27392435)
- Cisplatin promotes the reaction [jinfukang results in decreased expression of MYC mRNA] (PMID 27392435)
- jinfukang promotes the reaction [Cisplatin results in decreased expression of MYC mRNA] (PMID 27392435)
- [Cisplatin co-treated with jinfukang] results in increased expression of MYCBPAP mRNA (PMID 27392435)
- [Cisplatin co-treated with jinfukang] results in decreased expression of MYEF2 mRNA (PMID 27392435)
- [Cisplatin co-treated with jinfukang] results in increased expression of MYEOV mRNA (PMID 27392435)
- [Cisplatin co-treated with jinfukang] results in decreased expression of MYH9 mRNA (PMID 27392435)
- [Cisplatin co-treated with jinfukang] results in decreased expression of MYL6 mRNA (PMID 27392435)
- [Cisplatin co-treated with jinfukang] results in increased expression of MYLK mRNA (PMID 27392435)
- [Cisplatin co-treated with jinfukang] results in decreased expression of MYO10 mRNA (PMID 27392435)
- Cisplatin promotes the reaction [jinfukang results in increased expression of MYO18A mRNA] (PMID 27392435)
- jinfukang promotes the reaction [Cisplatin results in increased expression of MYO18A mRNA] (PMID 27392435)
- [Cisplatin co-treated with jinfukang] results in decreased expression of MYO1D mRNA (PMID 27392435)
- [Cisplatin co-treated with jinfukang] results in decreased expression of MYO5B mRNA (PMID 27392435)
- [Cisplatin co-treated with jinfukang] results in increased expression of MYO6 mRNA (PMID 27392435)
- [Cisplatin co-treated with jinfukang] results in increased expression of MYO7A mRNA (PMID 27392435)
- [Cisplatin co-treated with jinfukang] results in decreased expression of MYOCD mRNA (PMID 27392435)
- [Cisplatin co-treated with jinfukang] results in decreased expression of MYPN mRNA (PMID 27392435)
- [Cisplatin co-treated with jinfukang] results in increased expression of MYPOP mRNA (PMID 27392435)
- [Cisplatin co-treated with jinfukang] results in increased expression of MYRF mRNA (PMID 27392435)
- [Cisplatin co-treated with jinfukang] results in decreased expression of N4BP2L1 mRNA (PMID 27392435)
- [Cisplatin co-treated with jinfukang] results in increased expression of N4BP2L2-IT2 mRNA (PMID 27392435)
- [Cisplatin co-treated with jinfukang] results in decreased expression of NAA15 mRNA (PMID 27392435)
- [Cisplatin co-treated with jinfukang] results in increased expression of NAA80 mRNA (PMID 27392435)
- [Cisplatin co-treated with jinfukang] results in decreased expression of NAB2 mRNA (PMID 27392435)
- [Cisplatin co-treated with jinfukang] results in increased expression of NADSYN1 mRNA (PMID 27392435)
- [Cisplatin co-treated with jinfukang] results in increased expression of NAGA mRNA (PMID 27392435)
- [Cisplatin co-treated with jinfukang] results in increased expression of NAGPA mRNA (PMID 27392435)
- [Cisplatin co-treated with jinfukang] results in decreased expression of NALCN mRNA (PMID 27392435)
- [Cisplatin co-treated with jinfukang] results in increased expression of NANOS1 mRNA (PMID 27392435)
- [Cisplatin co-treated with jinfukang] results in increased expression of NANP mRNA (PMID 27392435)
- [Cisplatin co-treated with jinfukang] results in decreased expression of NAP1L3 mRNA (PMID 27392435)
- [Cisplatin co-treated with jinfukang] results in decreased expression of NAPA-AS1 mRNA (PMID 27392435)
- [Cisplatin co-treated with jinfukang] results in increased expression of NAPSA mRNA (PMID 27392435)
- [Cisplatin co-treated with jinfukang] results in increased expression of NARF mRNA (PMID 27392435)
- [Cisplatin co-treated with jinfukang] results in decreased expression of NAV1 mRNA (PMID 27392435)
- [Cisplatin co-treated with jinfukang] results in decreased expression of NAV2 mRNA (PMID 27392435)
- [Cisplatin co-treated with jinfukang] results in decreased expression of NAV3 mRNA (PMID 27392435)
- [Cisplatin co-treated with jinfukang] results in decreased expression of NBAS mRNA (PMID 27392435)
- [Cisplatin co-treated with jinfukang] results in decreased expression of NBEA mRNA (PMID 27392435)
- [Cisplatin co-treated with jinfukang] results in decreased expression of NBEAL1 mRNA (PMID 27392435)
- [Cisplatin co-treated with jinfukang] results in increased expression of NBEAL2 mRNA (PMID 27392435)
- [Cisplatin co-treated with jinfukang] results in increased expression of NBEAP1 mRNA (PMID 27392435)
- [Cisplatin co-treated with jinfukang] results in increased expression of NBL1 mRNA (PMID 27392435)
- [Cisplatin co-treated with jinfukang] results in increased expression of NBPF1 mRNA (PMID 27392435)
- [Cisplatin co-treated with jinfukang] results in increased expression of NBPF3 mRNA (PMID 27392435)
- [Cisplatin co-treated with jinfukang] results in decreased expression of NCF2 mRNA (PMID 27392435)
- [Cisplatin co-treated with jinfukang] results in increased expression of NDE1 mRNA (PMID 27392435)
- [Cisplatin co-treated with jinfukang] results in increased expression of NDRG2 mRNA (PMID 27392435)
- [Cisplatin co-treated with jinfukang] results in increased expression of NDRG3 mRNA (PMID 27392435)
- [Cisplatin co-treated with jinfukang] results in increased expression of NDRG4 mRNA (PMID 27392435)
- [Cisplatin co-treated with jinfukang] results in increased expression of NDUFV3 mRNA (PMID 27392435)
- [Cisplatin co-treated with jinfukang] results in increased expression of NEAT1 mRNA (PMID 27392435)
- [Cisplatin co-treated with jinfukang] results in decreased expression of NEBL mRNA (PMID 27392435)
- [Cisplatin co-treated with jinfukang] results in decreased expression of NEBL-AS1 mRNA (PMID 27392435)
- [Cisplatin co-treated with jinfukang] results in increased expression of NECAB2 mRNA (PMID 27392435)
- [Cisplatin co-treated with jinfukang] results in increased expression of NECAB3 mRNA (PMID 27392435)
- [Cisplatin co-treated with jinfukang] results in increased expression of NECTIN4 mRNA (PMID 27392435)
- [Cisplatin co-treated with jinfukang] results in decreased expression of NEDD4 mRNA (PMID 27392435)
- [Cisplatin co-treated with jinfukang] results in decreased expression of NEDD4L mRNA (PMID 27392435)
- Cisplatin promotes the reaction [jinfukang results in decreased expression of NEDD9 mRNA] (PMID 27392435)
- jinfukang promotes the reaction [Cisplatin results in decreased expression of NEDD9 mRNA] (PMID 27392435)
- Cisplatin promotes the reaction [jinfukang results in increased expression of NEFL mRNA] (PMID 27392435)
- jinfukang promotes the reaction [Cisplatin results in increased expression of NEFL mRNA] (PMID 27392435)
- [Cisplatin co-treated with jinfukang] results in increased expression of NEFM mRNA (PMID 27392435)
- [Cisplatin co-treated with jinfukang] results in increased expression of NEIL2 mRNA (PMID 27392435)
- [Cisplatin co-treated with jinfukang] results in decreased expression of NEK11 mRNA (PMID 27392435)
- [Cisplatin co-treated with jinfukang] results in decreased expression of NEK7 mRNA (PMID 27392435)
- [Cisplatin co-treated with jinfukang] results in increased expression of NEU3 mRNA (PMID 27392435)
- [Cisplatin co-treated with jinfukang] results in increased expression of NEURL1B mRNA (PMID 27392435)
- [Cisplatin co-treated with jinfukang] results in increased expression of NEURL2 mRNA (PMID 27392435)
- [Cisplatin co-treated with jinfukang] results in decreased expression of NEXN mRNA (PMID 27392435)
- Cisplatin promotes the reaction [jinfukang results in decreased expression of NF2 mRNA] (PMID 27392435)
- jinfukang promotes the reaction [Cisplatin results in decreased expression of NF2 mRNA] (PMID 27392435)
- [Cisplatin co-treated with jinfukang] results in decreased expression of NFASC mRNA (PMID 27392435)
- [Cisplatin co-treated with jinfukang] results in decreased expression of NFATC2 mRNA (PMID 27392435)
- [Cisplatin co-treated with jinfukang] results in decreased expression of NFIB mRNA (PMID 27392435)
- [Cisplatin co-treated with jinfukang] results in decreased expression of NFIL3 mRNA (PMID 27392435)
- [Cisplatin co-treated with jinfukang] results in decreased expression of NFIX mRNA (PMID 27392435)
- [Cisplatin co-treated with jinfukang] results in decreased expression of NFKB2 mRNA (PMID 27392435)
- [Cisplatin co-treated with jinfukang] results in decreased expression of NFXL1 mRNA (PMID 27392435)
- [Cisplatin co-treated with jinfukang] results in decreased expression of NFYB mRNA (PMID 27392435)
- [Cisplatin co-treated with jinfukang] results in decreased expression of NGEF mRNA (PMID 27392435)
- Cisplatin promotes the reaction [jinfukang results in decreased expression of NGF mRNA] (PMID 27392435)
- jinfukang promotes the reaction [Cisplatin results in decreased expression of NGF mRNA] (PMID 27392435)
- Cisplatin promotes the reaction [jinfukang results in increased expression of NGFR mRNA] (PMID 27392435)
- jinfukang promotes the reaction [Cisplatin results in increased expression of NGFR mRNA] (PMID 27392435)
- [Cisplatin co-treated with jinfukang] results in increased expression of NHERF1 mRNA (PMID 27392435)
- [Cisplatin co-treated with jinfukang] results in increased expression of NHERF2 mRNA (PMID 27392435)
- [Cisplatin co-treated with jinfukang] results in increased expression of NHLRC1 mRNA (PMID 27392435)
- [Cisplatin co-treated with jinfukang] results in increased expression of NHLRC3 mRNA (PMID 27392435)
- [Cisplatin co-treated with jinfukang] results in decreased expression of NHS mRNA (PMID 27392435)
- [Cisplatin co-treated with jinfukang] results in decreased expression of NHSL1 mRNA (PMID 27392435)
- [Cisplatin co-treated with jinfukang] results in increased expression of NIBAN2 mRNA (PMID 27392435)
- [Cisplatin co-treated with jinfukang] results in increased expression of NICN1 mRNA (PMID 27392435)
- [Cisplatin co-treated with jinfukang] results in increased expression of NID1 mRNA (PMID 27392435)
- [Cisplatin co-treated with jinfukang] results in increased expression of NINJ1 mRNA (PMID 27392435)
- [Cisplatin co-treated with jinfukang] results in decreased expression of NIPAL2 mRNA (PMID 27392435)
- [Cisplatin co-treated with jinfukang] results in increased expression of NIPAL3 mRNA (PMID 27392435)
- [Cisplatin co-treated with jinfukang] results in decreased expression of NIPBL mRNA (PMID 27392435)
- [Cisplatin co-treated with jinfukang] results in increased expression of NIPSNAP1 mRNA (PMID 27392435)
- [Cisplatin co-treated with jinfukang] results in increased expression of NIT2 mRNA (PMID 27392435)
- [Cisplatin co-treated with jinfukang] results in increased expression of NKD2 mRNA (PMID 27392435)
- [Cisplatin co-treated with jinfukang] results in increased expression of NKX1-2 mRNA (PMID 27392435)
- [Cisplatin co-treated with jinfukang] results in decreased expression of NKX2-1 mRNA (PMID 27392435)
- [Cisplatin co-treated with jinfukang] results in increased expression of NKX2-5 mRNA (PMID 27392435)
- [Cisplatin co-treated with jinfukang] results in decreased expression of NKX6-1 mRNA (PMID 27392435)
- [Cisplatin co-treated with jinfukang] results in decreased expression of NLGN3 mRNA (PMID 27392435)
- [Cisplatin co-treated with jinfukang] results in decreased expression of NLRC4 mRNA (PMID 27392435)
- [Cisplatin co-treated with jinfukang] results in increased expression of NLRP1 mRNA (PMID 27392435)
- [Cisplatin co-treated with jinfukang] results in increased expression of NLRX1 mRNA (PMID 27392435)
- [Cisplatin co-treated with jinfukang] results in increased expression of NMB mRNA (PMID 27392435)
- [Cisplatin co-treated with jinfukang] results in decreased expression of NMD3 mRNA (PMID 27392435)
- [Cisplatin co-treated with jinfukang] results in increased expression of NME1 mRNA (PMID 27392435)
- [Cisplatin co-treated with jinfukang] results in increased expression of NME3 mRNA (PMID 27392435)
- [Cisplatin co-treated with jinfukang] results in decreased expression of NME7 mRNA (PMID 27392435)
- [Cisplatin co-treated with jinfukang] results in increased expression of NMNAT3 mRNA (PMID 27392435)
- [Cisplatin co-treated with jinfukang] results in increased expression of NMRAL2P mRNA (PMID 27392435)
- [Cisplatin co-treated with jinfukang] results in increased expression of NMRK1 mRNA (PMID 27392435)
- [Cisplatin co-treated with jinfukang] results in increased expression of NNAT mRNA (PMID 27392435)
- [Cisplatin co-treated with jinfukang] results in decreased expression of NOC3L mRNA (PMID 27392435)
- [Cisplatin co-treated with jinfukang] results in decreased expression of NOCT mRNA (PMID 27392435)
- [Cisplatin co-treated with jinfukang] results in decreased expression of NOG mRNA (PMID 27392435)
- [Cisplatin co-treated with jinfukang] results in increased expression of NOL3 mRNA (PMID 27392435)
- [Cisplatin co-treated with jinfukang] results in increased expression of NOL4L mRNA (PMID 27392435)
- [Cisplatin co-treated with jinfukang] results in increased expression of NOP53 mRNA (PMID 27392435)
- [Cisplatin co-treated with jinfukang] results in decreased expression of NOP58 mRNA (PMID 27392435)
- Cisplatin promotes the reaction [jinfukang results in decreased expression of NOTCH2 mRNA] (PMID 27392435)
- jinfukang promotes the reaction [Cisplatin results in decreased expression of NOTCH2 mRNA] (PMID 27392435)
- [Cisplatin co-treated with jinfukang] results in increased expression of NOTCH3 mRNA (PMID 27392435)
- [Cisplatin co-treated with jinfukang] results in decreased expression of NOVA1 mRNA (PMID 27392435)
- [Cisplatin co-treated with jinfukang] results in increased expression of NPAS1 mRNA (PMID 27392435)
- [Cisplatin co-treated with jinfukang] results in increased expression of NPB mRNA (PMID 27392435)
- [Cisplatin co-treated with jinfukang] results in increased expression of NPEPL1 mRNA (PMID 27392435)
- [Cisplatin co-treated with jinfukang] results in increased expression of NPL mRNA (PMID 27392435)
- [Cisplatin co-treated with jinfukang] results in increased expression of NPRL2 mRNA (PMID 27392435)
- [Cisplatin co-treated with jinfukang] results in increased expression of NR0B1 mRNA (PMID 27392435)
- [Cisplatin co-treated with jinfukang] results in decreased expression of NR1D2 mRNA (PMID 27392435)
- [Cisplatin co-treated with jinfukang] results in decreased expression of NR1H4 mRNA (PMID 27392435)
- [Cisplatin co-treated with jinfukang] results in decreased expression of NR2F1 mRNA (PMID 27392435)
- [Cisplatin co-treated with jinfukang] results in decreased expression of NR2F1-AS1 mRNA (PMID 27392435)
- [Cisplatin co-treated with jinfukang] results in decreased expression of NR2F2 mRNA (PMID 27392435)
- [Cisplatin co-treated with jinfukang] results in increased expression of NR4A1 mRNA (PMID 27392435)
- [Cisplatin co-treated with jinfukang] results in decreased expression of NR4A3 mRNA (PMID 27392435)
- [Cisplatin co-treated with jinfukang] results in decreased expression of NRARP mRNA (PMID 27392435)
- [Cisplatin co-treated with jinfukang] results in increased expression of NRBP2 mRNA (PMID 27392435)
- [Cisplatin co-treated with jinfukang] results in decreased expression of NRN1L mRNA (PMID 27392435)
- [Cisplatin co-treated with jinfukang] results in decreased expression of NRXN3 mRNA (PMID 27392435)
- [Cisplatin co-treated with jinfukang] results in increased expression of NSG1 mRNA (PMID 27392435)
- [Cisplatin co-treated with jinfukang] results in decreased expression of NSRP1 mRNA (PMID 27392435)
- [Cisplatin co-treated with jinfukang] results in increased expression of NT5DC1 mRNA (PMID 27392435)
- [Cisplatin co-treated with jinfukang] results in increased expression of NT5DC3 mRNA (PMID 27392435)
- [Cisplatin co-treated with jinfukang] results in increased expression of NT5M mRNA (PMID 27392435)
- [Cisplatin co-treated with jinfukang] results in increased expression of NTAN1 mRNA (PMID 27392435)
- [Cisplatin co-treated with jinfukang] results in increased expression of NTF4 mRNA (PMID 27392435)
- [Cisplatin co-treated with jinfukang] results in increased expression of NTHL1 mRNA (PMID 27392435)
- [Cisplatin co-treated with jinfukang] results in increased expression of NTN1 mRNA (PMID 27392435)
- [Cisplatin co-treated with jinfukang] results in increased expression of NTPCR mRNA (PMID 27392435)
- Cisplatin promotes the reaction [jinfukang results in decreased expression of NUAK2 mRNA] (PMID 27392435)
- jinfukang promotes the reaction [Cisplatin results in decreased expression of NUAK2 mRNA] (PMID 27392435)
- [Cisplatin co-treated with jinfukang] results in decreased expression of NUDCD1 mRNA (PMID 27392435)
- [Cisplatin co-treated with jinfukang] results in increased expression of NUDT12 mRNA (PMID 27392435)
- [Cisplatin co-treated with jinfukang] results in increased expression of NUDT13 mRNA (PMID 27392435)
- [Cisplatin co-treated with jinfukang] results in increased expression of NUDT14 mRNA (PMID 27392435)
- [Cisplatin co-treated with jinfukang] results in increased expression of NUDT18 mRNA (PMID 27392435)
- [Cisplatin co-treated with jinfukang] results in increased expression of NUDT22 mRNA (PMID 27392435)
- [Cisplatin co-treated with jinfukang] results in decreased expression of NUDT6 mRNA (PMID 27392435)
- [Cisplatin co-treated with jinfukang] results in increased expression of NUDT7 mRNA (PMID 27392435)
- [Cisplatin co-treated with jinfukang] results in increased expression of NUDT8 mRNA (PMID 27392435)
- [Cisplatin co-treated with jinfukang] results in decreased expression of NUFIP1 mRNA (PMID 27392435)
- [Cisplatin co-treated with jinfukang] results in decreased expression of NUP160 mRNA (PMID 27392435)
- [Cisplatin co-treated with jinfukang] results in decreased expression of NUP35 mRNA (PMID 27392435)
- [Cisplatin co-treated with jinfukang] results in increased expression of NUP62CL mRNA (PMID 27392435)
- Cisplatin promotes the reaction [jinfukang results in increased expression of NUPR1 mRNA] (PMID 27392435)
- jinfukang promotes the reaction [Cisplatin results in increased expression of NUPR1 mRNA] (PMID 27392435)
- [Cisplatin co-treated with jinfukang] results in increased expression of NUPR2 mRNA (PMID 27392435)
- [Cisplatin co-treated with jinfukang] results in decreased expression of NUTM2D mRNA (PMID 27392435)
- [Cisplatin co-treated with jinfukang] results in increased expression of NXPE3 mRNA (PMID 27392435)
- [Cisplatin co-treated with jinfukang] results in decreased expression of NXT1 mRNA (PMID 27392435)
- [Cisplatin co-treated with jinfukang] results in increased expression of OAS1 mRNA (PMID 27392435)
- [Cisplatin co-treated with jinfukang] results in increased expression of OAS3 mRNA (PMID 27392435)
- [Cisplatin co-treated with jinfukang] results in decreased expression of OBI1 mRNA (PMID 27392435)
- [Cisplatin co-treated with jinfukang] results in increased expression of OCEL1 mRNA (PMID 27392435)
- [Cisplatin co-treated with jinfukang] results in decreased expression of OCLN mRNA (PMID 27392435)
- Cisplatin promotes the reaction [jinfukang results in decreased expression of ODC1 mRNA] (PMID 27392435)
- jinfukang promotes the reaction [Cisplatin results in decreased expression of ODC1 mRNA] (PMID 27392435)
- [Cisplatin co-treated with jinfukang] results in decreased expression of ODR4 mRNA (PMID 27392435)
- [Cisplatin co-treated with jinfukang] results in increased expression of OGFOD2 mRNA (PMID 27392435)
- [Cisplatin co-treated with jinfukang] results in decreased expression of OGFRL1 mRNA (PMID 27392435)
- [Cisplatin co-treated with jinfukang] results in decreased expression of OIP5 mRNA (PMID 27392435)
- [Cisplatin co-treated with jinfukang] results in increased expression of OLFM1 mRNA (PMID 27392435)
- [Cisplatin co-treated with jinfukang] results in increased expression of OLMALINC mRNA (PMID 27392435)
- [Cisplatin co-treated with jinfukang] results in increased expression of OMA1 mRNA (PMID 27392435)
- [Cisplatin co-treated with jinfukang] results in increased expression of OPLAH mRNA (PMID 27392435)
- [Cisplatin co-treated with jinfukang] results in decreased expression of OPN3 mRNA (PMID 27392435)
- [Cisplatin co-treated with jinfukang] results in increased expression of OPRL1 mRNA (PMID 27392435)
- [Cisplatin co-treated with jinfukang] results in increased expression of ORAI3 mRNA (PMID 27392435)
- [Cisplatin co-treated with jinfukang] results in decreased expression of OSBP2 mRNA (PMID 27392435)
- [Cisplatin co-treated with jinfukang] results in increased expression of OSBPL1A mRNA (PMID 27392435)
- [Cisplatin co-treated with jinfukang] results in increased expression of OSBPL7 mRNA (PMID 27392435)
- [Cisplatin co-treated with jinfukang] results in increased expression of OSGEPL1 mRNA (PMID 27392435)
- [Cisplatin co-treated with jinfukang] results in increased expression of OSGIN1 mRNA (PMID 27392435)
- [Cisplatin co-treated with jinfukang] results in increased expression of OSR1 mRNA (PMID 27392435)
- [Cisplatin co-treated with jinfukang] results in increased expression of OSR2 mRNA (PMID 27392435)
- [Cisplatin co-treated with jinfukang] results in increased expression of OTUB2 mRNA (PMID 27392435)
- [Cisplatin co-treated with jinfukang] results in increased expression of OTULINL mRNA (PMID 27392435)
- [Cisplatin co-treated with jinfukang] results in decreased expression of OVGP1 mRNA (PMID 27392435)
- [Cisplatin co-treated with jinfukang] results in increased expression of OXA1L mRNA (PMID 27392435)
- [Cisplatin co-treated with jinfukang] results in decreased expression of OXCT1 mRNA (PMID 27392435)
- [Cisplatin co-treated with jinfukang] results in increased expression of OXLD1 mRNA (PMID 27392435)
- [Cisplatin co-treated with jinfukang] results in decreased expression of OXR1 mRNA (PMID 27392435)
- [Cisplatin co-treated with jinfukang] results in decreased expression of OXTR mRNA (PMID 27392435)
- [Cisplatin co-treated with jinfukang] results in decreased expression of P2RX5 mRNA (PMID 27392435)
- [Cisplatin co-treated with jinfukang] results in decreased expression of P2RY11 mRNA (PMID 27392435)
- [Cisplatin co-treated with jinfukang] results in increased expression of P2RY2 mRNA (PMID 27392435)
- [Cisplatin co-treated with jinfukang] results in increased expression of P2RY6 mRNA (PMID 27392435)
- [Cisplatin co-treated with jinfukang] results in increased expression of P3H3 mRNA (PMID 27392435)
- [Cisplatin co-treated with jinfukang] results in increased expression of P4HA2 mRNA (PMID 27392435)
- [Cisplatin co-treated with jinfukang] results in decreased expression of P4HA3 mRNA (PMID 27392435)
- [Cisplatin co-treated with jinfukang] results in increased expression of PA2G4P4 mRNA (PMID 27392435)
- [Cisplatin co-treated with jinfukang] results in increased expression of PABPC1L mRNA (PMID 27392435)
- [Cisplatin co-treated with jinfukang] results in decreased expression of PACS1 mRNA (PMID 27392435)
- [Cisplatin co-treated with jinfukang] results in increased expression of PADI3 mRNA (PMID 27392435)
- [Cisplatin co-treated with jinfukang] results in decreased expression of PAIP2B mRNA (PMID 27392435)
- [Cisplatin co-treated with jinfukang] results in decreased expression of PAK1IP1 mRNA (PMID 27392435)
- [Cisplatin co-treated with jinfukang] results in increased expression of PALM mRNA (PMID 27392435)
- [Cisplatin co-treated with jinfukang] results in decreased expression of PALM2AKAP2 mRNA (PMID 27392435)
- [Cisplatin co-treated with jinfukang] results in decreased expression of PAM mRNA (PMID 27392435)
- [Cisplatin co-treated with jinfukang] results in increased expression of PANK1 mRNA (PMID 27392435)
- [Cisplatin co-treated with jinfukang] results in increased expression of PANK4 mRNA (PMID 27392435)
- [Cisplatin co-treated with jinfukang] results in increased expression of PAOX mRNA (PMID 27392435)
- [Cisplatin co-treated with jinfukang] results in decreased expression of PAPPA mRNA (PMID 27392435)
- [Cisplatin co-treated with jinfukang] results in increased expression of PAQR6 mRNA (PMID 27392435)
- [Cisplatin co-treated with jinfukang] results in increased expression of PAQR7 mRNA (PMID 27392435)
- [Cisplatin co-treated with jinfukang] results in decreased expression of PARD3B mRNA (PMID 27392435)
- [Cisplatin co-treated with jinfukang] results in increased expression of PARD6G mRNA (PMID 27392435)
- [Cisplatin co-treated with jinfukang] results in increased expression of PARP10 mRNA (PMID 27392435)
- [Cisplatin co-treated with jinfukang] results in decreased expression of PARP11 mRNA (PMID 27392435)
- [Cisplatin co-treated with jinfukang] results in increased expression of PARP3 mRNA (PMID 27392435)
- [Cisplatin co-treated with jinfukang] results in increased expression of PARTICL mRNA (PMID 27392435)
- [Cisplatin co-treated with jinfukang] results in decreased expression of PAWR mRNA (PMID 27392435)
- [Cisplatin co-treated with jinfukang] results in increased expression of PAXIP1-DT mRNA (PMID 27392435)
- [Cisplatin co-treated with jinfukang] results in decreased expression of PBX3 mRNA (PMID 27392435)
- [Cisplatin co-treated with jinfukang] results in increased expression of PBXIP1 mRNA (PMID 27392435)
- [Cisplatin co-treated with jinfukang] results in increased expression of PCBP4 mRNA (PMID 27392435)
- [Cisplatin co-treated with jinfukang] results in increased expression of PCDHB15 mRNA (PMID 27392435)
- [Cisplatin co-treated with jinfukang] results in increased expression of PCDHB2 mRNA (PMID 27392435)
- [Cisplatin co-treated with jinfukang] results in increased expression of PCDHB5 mRNA (PMID 27392435)
- [Cisplatin co-treated with jinfukang] results in increased expression of PCDHB6 mRNA (PMID 27392435)
- [Cisplatin co-treated with jinfukang] results in decreased expression of PCDHGA7 mRNA (PMID 27392435)
- [Cisplatin co-treated with jinfukang] results in increased expression of PCED1A mRNA (PMID 27392435)
- [Cisplatin co-treated with jinfukang] results in decreased expression of PCF11 mRNA (PMID 27392435)
- [Cisplatin co-treated with jinfukang] results in increased expression of PCIF1 mRNA (PMID 27392435)
- [Cisplatin co-treated with jinfukang] results in increased expression of PCK2 mRNA (PMID 27392435)
- [Cisplatin co-treated with jinfukang] results in increased expression of PCLAF mRNA (PMID 27392435)
- [Cisplatin co-treated with jinfukang] results in increased expression of PCMTD2 mRNA (PMID 27392435)
- [Cisplatin co-treated with jinfukang] results in increased expression of PCNA mRNA (PMID 27392435)
- [Cisplatin co-treated with jinfukang] results in increased expression of PCNA-AS1 mRNA (PMID 27392435)
- [Cisplatin co-treated with jinfukang] results in increased expression of PCSK1N mRNA (PMID 27392435)
- [Cisplatin co-treated with jinfukang] results in decreased expression of PCSK6 mRNA (PMID 27392435)
- [Cisplatin co-treated with jinfukang] results in increased expression of PCYOX1 mRNA (PMID 27392435)
- [Cisplatin co-treated with jinfukang] results in increased expression of PCYOX1L mRNA (PMID 27392435)
- [Cisplatin co-treated with jinfukang] results in increased expression of PCYT2 mRNA (PMID 27392435)
- [Cisplatin co-treated with jinfukang] results in decreased expression of PDE10A mRNA (PMID 27392435)
- [Cisplatin co-treated with jinfukang] results in decreased expression of PDE11A mRNA (PMID 27392435)
- [Cisplatin co-treated with jinfukang] results in decreased expression of PDE1C mRNA (PMID 27392435)
